Organism: Methanosphaera stadtmanae (strain ATCC 43021 / DSM 3091 / JCM 11832 / MCB-3)

Sub-pathway: L-isoleucine from 2-oxobutanoate
Step 2 of 4: Ketol-acid reductoisomerase (NADP(+)), gene ilvC (Msp_0022), UniProt Q2NI95, EC 1.1.1.86
  (2R)-2,3-dihydroxy-3-methylbutanoate + NADP(+) = (2S)-2-acetolactate + NADPH + H(+) [RHEA:22068]
  (2R,3R)-2,3-dihydroxy-3-methylpentanoate + NADP(+) = (S)-2-ethyl-2-hydroxy-3-oxobutanoate + NADPH + H(+) [RHEA:13493]
  Cofactors: Mg(2+)
  Function: Involved in the biosynthesis of branched-chain amino acids (BCAA). Catalyzes an alkyl-migration followed by a ketol-acid reduction of (S)-2-acetolactate (S2AL) to yield (R)-2,3-dihydroxy-isovalerate. In the isomerase reaction, S2AL is rearranged via a Mg-dependent methyl migration to produce 3-hydroxy-3-methyl-2-ketobutyrate (HMKB). In the reductase reaction, this 2-ketoacid undergoes a metal-dependent reduction by NADPH to yield (R)-2,3-dihydroxy-isovalerate.
  Evidence for the pathway: by sequence model
Step 3 of 4: Dihydroxy-acid dehydratase, gene ilvD (Msp_1576), UniProt Q2NE10, EC 4.2.1.9
  (2R)-2,3-dihydroxy-3-methylbutanoate => 3-methyl-2-oxobutanoate + H2O [RHEA:24809]
  (2R,3R)-2,3-dihydroxy-3-methylpentanoate => (S)-3-methyl-2-oxopentanoate + H2O [RHEA:27694]
  Cofactors: [2Fe-2S] cluster, Mg(2+)
  Function: Functions in the biosynthesis of branched-chain amino acids. Catalyzes the dehydration of (2R,3R)-2,3-dihydroxy-3-methylpentanoate (2,3-dihydroxy-3-methylvalerate) into 2-oxo-3-methylpentanoate (2-oxo-3-methylvalerate) and of (2R)-2,3-dihydroxy-3-methylbutanoate (2,3-dihydroxyisovalerate) into 2-oxo-3-methylbutanoate (2-oxoisovalerate), the penultimate precursor to L-isoleucine and L-valine, respectively.
  Evidence for the pathway: by sequence model

Pathway: L-isoleucine biosynthesis (amino-acid biosynthesis) in Methanosphaera stadtmanae (strain ATCC 43021 / DSM 3091 / JCM 11832 / MCB-3).
